Mechanisms associated with pluripotency (part 2 of 2)
Organism: Mus musculus. WikiPathways WP1763.
Classified as: signaling pathway pertinent to development; pluripotent stem cell

- Satb2: full name: special AT-rich sequence binding protein 2
- Pax6 (Elp4): full name: paired box gene 6
- Spp1: full name: secreted phosphoprotein 1
- Pias4: full name: protein inhibitor of activated STAT 4; PIASy
- Wwp2: full name: WW domain containing E3 ubiquitin protein ligase 2
- Creb1: full name: cAMP responsive element binding protein 1
- Uhrf1: full name: ubiquitin-like, containing PHD and RING finger domains, 1
- Rcn2: full name: reticulocalbin 2
- Stk40: full name: serine/threonine kinase 40
- Fgf5: full name: fibroblast growth factor 5
- Dazl: full name: deleted in azoospermia-like
- Grsf1: full name: G-rich RNA sequence binding factor 1
- Aes (Tle5): full name: amino-terminal enhancer of split
- Pim1: full name: proviral integration site 1
- Pim3: full name: proviral integration site 3
- Ocln: full name: occludin
- Atf2: full name: activating transcription factor 2
- Icam1: full name: intercellular adhesion molecule 1
- Brca1: full name: breast cancer 1
- Sumo1: full name: SMT3 suppressor of mif two 3 homolog 1 (yeast)
- Tet1: full name: tet oncogene 1
- T: full name: brachyury
- Gbx2: full name: gastrulation brain homeobox 2
- Nr2f6: full name: nuclear receptor subfamily 2, group F, member 6
- Nr2c1: full name: nuclear receptor subfamily 2, group C, member 1
- Sf1: full name: splicing factor 1
- Usp7: full name: ubiquitin specific peptidase 7
- Cabin1: full name: calcineurin binding protein 1
- Pin1: full name: protein (peptidyl-prolyl cis/trans isomerase) NIMA-interacting 1
- Rock1: full name: Rho-associated coiled-coil containing protein kinase 1
- Rock2: full name: Rho-associated coiled-coil containing protein kinase 2
- Prkcc (Prkcg): full name: protein kinase C, gamma
- E130012A19Rik (Epop): full name: RIKEN cDNA E130012A19 gene
- Igfbp3: full name: insulin-like growth factor binding protein 3
- Bcam: full name: basal cell adhesion molecule
- 1600029D21Rik (Plet1): full name: RIKEN cDNA 1600029D21 gene
- Perp: full name: PERP, TP53 apoptosis effector
- Dgka: full name: diacylglycerol kinase, alpha
- Hira: full name: histone cell cycle regulation defective homolog A (S. cerevisiae)
- Fam129a (Niban1): full name: family with sequence similarity 129, member A
- Hck: full name: hemopoietic cell kinase
- Acvr1c: full name: activin A receptor, type IC / Alk7
- Smarca5: full name: SWI/SNF related, matrix associated, actin dependent regulator of chromatin, subfamily a, member 5
- Ssrp1: full name: structure specific recognition protein 1
- Sall3: full name: sal-like 3 (Drosophila)
- Chd4: full name: chromodomain helicase DNA binding protein 4
- H3f3a: full name: H3 histone, family 3A
- Atrx: full name: alpha thalassemia/mental retardation syndrome X-linked homolog (human)
- Nkd1: full name: naked cuticle 1 homolog (Drosophila)
- Ppp2r1a: full name: protein phosphatase 2 (formerly 2A), regulatory subunit A (PR 65), alpha isoform
- Nobox: full name: NOBOX oogenesis homeobox
- Gdf9: full name: growth differentiation factor 9
- Acvr1b: full name: activin A receptor, type 1B / Alk4
- Mtf2: full name: metal response element binding transcription factor 2 / PCL2
- Rbbp4: full name: retinoblastoma binding protein 4
- Rbbp7: full name: retinoblastoma binding protein 7
- Suz12: full name: suppressor of zeste 12 homolog (Drosophila)
- Jarid2: full name: jumonji, AT rich interactive domain 2
- Nppb: full name: natriuretic peptide precursor type B
- Npr1: full name: natriuretic peptide receptor 1
- Cad: full name: carbamoyl-phosphate synthetase 2, aspartate transcarbamylase, and dihydroorotase
- Dffa: full name: DNA fragmentation factor, alpha subunit
- Ezh2: full name: enhancer of zeste homolog 2 (Drosophila)
- Smad3: full name: MAD homolog 3 (Drosophila)
- Ezh1: full name: enhancer of zeste homolog 1 (Drosophila)
- Eed: full name: embryonic ectoderm development
- Ipo7: full name: importin 7
- Kpnb1: full name: karyopherin (importin) beta 1
- Xpo4: full name: exportin 4
- Ipo9: full name: importin 9
- Sp3: full name: trans-acting transcription factor 3
- Terf2: full name: telomeric repeat binding factor 2
- Hand2: full name: heart and neural crest derivatives expressed transcript 2
- Dpysl2: full name: dihydropyrimidinase-like 2
- Kdm5c: full name: lysine (K)-specific demethylase 5C
- Kdm6b: full name: KDM1 lysine (K)-specific demethylase 6B
- Mll2 (Kmt2d): full name: myeloid/lymphoid or mixed-lineage leukemia 2, ALR
- Kdm6a: full name: 4lysine (K)-specific demethylase 6A
- Mef2c: full name: myocyte enhancer factor 2C
- Mef2d: full name: myocyte enhancer factor 2D
- Myod1: full name: myogenic differentiation 1
- Smurf1: full name: SMAD specific E3 ubiquitin protein ligase 1
- Sgk1: full name: serum/glucocorticoid regulated kinase 1
- Nedd4l: full name: neural precursor cell expressed, developmentally down-regulated gene 4-like
- Hif1a: full name: hypoxia inducible factor 1, alpha subunit
- Dppa4: full name: developmental pluripotency associated 4
- Klf2: full name: Kruppel-like factor 2 (lung)
- Hells: full name: helicase, lymphoid specific
- Dnmt1: full name: DNA methyltransferase (cytosine-5) 1
- Ctr9: full name: Ctr9 (Alco called "SH2 domain-binding protein 1")
- Leo1: full name: Leo1
- Cdc73: full name: cell division cycle 73, Paf1/RNA polymerase II complex component, homolog
- Wdr61 (Skic8): full name: WD repeat domain 61
- Carm1 (Yipf2): full name: coactivator-associated arginine methyltransferase 1
- Rbl2: full name: retinoblastoma-like 2
- Cdk2: full name: cyclin-dependent kinase 2
- Relb: full name: avian reticuloendotheliosis viral (v-rel) oncogene related B
- Setdb1 (Cers2): full name: SET domain, bifurcated 1
- Ncl (Nucleolin): full name: nucleolin
- Lyar: full name: Ly1 antibody reactive clone
- Trim24: full name: tripartite motif-containing 24
- Twist1: full name: twist gene homolog 1 (Drosophila)
- Zscan10: full name: zinc finger and SCAN domain containing 10
- Smarca2: full name: SWI/SNF related, matrix associated, actin dependent regulator of chromatin, subfamily a, member 2
- Pml: full name: promyelocytic leukemia
- Kdm1a: full name: lysine (K)-specific demethylase 1A
- Gatad2a: full name: GATA zinc finger domain containing 2A
- Rela: full name: v-rel reticuloendotheliosis viral oncogene homolog A (avian)
- Smarca4: full name: SWI/SNF related, matrix associated, actin dependent regulator of chromatin, subfamily a, member 4
- Gatad2b: full name: GATA zinc finger domain containing 2B
- Pbrm1: full name: polybromo 1 / BAF180
- Hdac1: full name: histone deacetylase 1
- Mta1: full name: metastasis associated 1
- Sin3a: full name: transcriptional regulator, SIN3A (yeast)
- Klf5: full name: Kruppel-like factor 5
- Mta2: full name: metastasis-associated gene family, member 2
- Zmym2: full name: zinc finger, MYM-type 2
- Tle2: full name: transducin-like enhancer of split 2, homolog of Drosophila E(spl)
References:
- Lin T et al. (2005) p53 induces differentiation of mouse embryonic stem cells by suppressing Nanog expression Nat Cell Biol. PMID 15619621
- Hemberger M et al. (2009) Epigenetic dynamics of stem cells and cell lineage commitment: digging Waddington's canal Nat Rev Mol Cell Biol. PMID 19603040
- Bostick M et al. (2007) UHRF1 plays a role in maintaining DNA methylation in mammalian cells Science. PMID 17673620
- Pan G et al. (2007) Nanog and transcriptional networks in embryonic stem cell pluripotency Cell Research. PMID 17211451
- Niwa H (2007) How is pluripotency determined and maintained? Development. PMID 17215298
- Reinhold MI et al. (2006) The Wnt-inducible transcription factor Twist1 inhibits chondrogenesis J Biol Chem. PMID 16293629
- Okita K et al. (2006) Intracellular Signaling Pathways Regulating Pluripotency of Embryonic Stem Cells Curr Stem Cell Res Ther. PMID 18220859
- Zhu S et al. (2009) A small molecule primes embryonic stem cells for differentiation Cell Stem Cell. PMID 19427291
- Liu X et al. (2008) Yamanaka factors critically regulate the developmental signaling network in mouse embryonic stem cells Cell Research. PMID 19030024
- Kidder BL et al. (2008) Stat3 and c-Myc genome-wide promoter occupancy in embryonic stem cells PLoS One. PMID 19079543
- Bourillot PY et al. (2009) Novel STAT3 target genes exert distinct roles in the inhibition of mesoderm and endoderm differentiation in cooperation with Nanog Stem Cells. PMID 19544440
- Schoorlemmer J et al. (1994) Characterization of a negative retinoic acid response element in the murine Oct4 promoter Molecular and Cellular Biology. PMID 8289793
- Feldman N et al. (2006) G9a-mediated irreversible epigenetic inactivation of Oct-3/4 during early embryogenesis Nat Cell Biol. PMID 16415856
- Gontan C et al. (2009) Exportin 4 mediates a novel nuclear import pathway for Sox family transcription factors J Cell Biol. PMID 19349578
- Schugar RC et al. (2008) Small molecules in stem cell self-renewal and differentiation Gene Ther. PMID 17989703
- Wu Q et al. (2009) CARM1 is required in embryonic stem cells to maintain pluripotency and resist differentiation Stem Cells. PMID 19544422
- Chakravarthy H et al. (2008) Identification of DPPA4 and other genes as putative Sox2:Oct-3/4 target genes using a combination of in silico analysis and transcription-based assays J Cell Physiol. PMID 18366076
- Barnea E et al. (2000) Synergy of SF1 and RAR in activation of Oct-3/4 promoter J Mol Chem. PMID 10692469
- Xu HM et al. (2004) Wwp2, an E3 Ubiquitin Ligase That Targets Transcription Factor Oct-4 for Ubiquitination J Biol Chem. PMID 15047715
- Hamazaki T et al. (2006) The Grb2/Mek pathway represses Nanog in murine embryonic stem cells Mol Cell Biol. PMID 16908534
- Chen X et al. (2008) Zfp143 regulates Nanog through modulation of Oct4 binding Stem Cells. PMID 18687992
- Takahashi K et al. (2005) Role of the phosphoinositide 3-kinase pathway in mouse embryonic stem (ES) cells Biochem Soc Trans. PMID 16246160
- Takao Y et al. (2007) Beta-catenin up-regulates Nanog expression through interaction with Oct-3/4 in embryonic stem cells Biochem Biophys Res Commun. PMID 17196549
- Fujita J et al. (2008) Caspase activity mediates the differentiation of embryonic stem cells Cell Stem Cell. PMID 18522852
- Meilinger D et al. (2009) Np95 interacts with de novo DNA methyltransferases, Dnmt3a and Dnmt3b, and mediates epigenetic silencing of the viral CMV promoter in embryonic stem cells EMBO Rep. PMID 19798101
- Kosaka N et al. (2009) Pleiotropic Function of FGF-4: Its Role in Development and setm cells Dev Dyn. PMID 18792115
- Deshpande AM et al. (2009) Cdk2ap1 Is Required for Epigenetic Silencing of Oct4 during Murine Embryonic Stem Cell Differentiation J Biol Chem. PMID 19117947
- Wang ZX et al. (2007) Oct4 and Sox2 directly regulate expression of another pluripotency transcription factor, Zfp206, in embryonic stem cells J Biol Chem. PMID 17344211
- Barreto G et al. (2007) Gadd45a promotes epigenetic gene activation by repair-mediated DNA demethylation Nature. PMID 17268471
- Wang J et al. (2008) Requirement of Nanog dimerization for stem cell self-renewal and pluripotency Proc Natl Acad Sci U S A. PMID 18436640
- Cartwright P et al. (2005) LIF/STAT3 controls ES cell self-renewal and pluripotency by a Myc-dependent mechanism Development. PMID 15673569
- Tapscott SJ (2005) The circuitry of a master switch: Myod and the regulation of skeletal muscle gene transcription Development. PMID 15930108
- Loh YH et al. (2007) Jmjd1a and Jmjd2c histone H3 Lys 9 demethylases regulate self-renewal in embryonic stem cells Genes Dev. PMID 17938240
- Gao S et al. (2009) Ubiquitin ligase Nedd4L targets activated Smad2/3 to limit TGF-beta signaling Mol Cell. PMID 19917253
- Donohoe ME et al. (2007) Identification of a Ctcf cofactor, Yy1, for the X chromosome binary switch Mol Cell. PMID 17218270
- Sato N et al. (2006) The orphan nuclear receptor GCNF recruits DNA methyltransferase for Oct-3/4 silencing Biochem Biophys Res Commun. PMID 16631596
- Hashimoto Y et al. (2009) The bHLH transcription factor Hand2 regulates the expression of nanog in ANS differentiation Biochem Biophys Res Commun. PMID 19785992
- Park JI et al. (2009) Telomerase modulates Wnt signalling by association with target gene chromatin Nature. PMID 19571879
- Yang J et al. (2010) A novel SALL4/OCT4 transcriptional feedback network for pluripotency of embryonic stem cells PLoS One. PMID 20505821
- Saltiel AR et al. (2001) Insulin signalling and the regulation of glucose and lipid metabolism Nature. PMID 11742412
- Yu HB et al. (2009) Zfp206, Oct4, and Sox2 are integrated components of a transcriptional regulatory network in embryonic stem cells J Biol Chem. PMID 19740739
- Allton K et al. (2009) Trim24 targets endogenous p53 for degradation Proc Natl Acad Sci U S A. PMID 19556538
- Matoba R et al. (2006) Dissecting Oct3/4-Regulated Gene Networks in Embryonic Stem Cells by Expression Profiling PLoS One. PMID 17183653
- Hong F et al. (2009) Dissecting early differentially expressed genes in a mixture of differentiating embryonic stem cells PLoS Comput Biol. PMID 20019792
- Gao Y et al. (2010) Nogo-66 regulates Nanog expression through Stat3 pathway in murine embryonic stem cells Stem Cells Dev. PMID 19400741
- Li H et al. (2009) The Ink4/Arf locus is a barrier for iPS cell reprogramming Nature. PMID 19668188
- Park S et al. (2007) SUMOylation of Tr2 orphan receptor involves Pml and fine-tunes Oct4 expression in stem cells Nature Structural & Molecular Biology. PMID 17187077
- Campbell PA et al. (2007) Oct4 Targets Regulatory Nodes to Modulate Stem Cell Function PLoS One. PMID 17579724
- Rowland BD et al. (2005) The KLF4 tumour suppressor is a transcriptional repressor of p53 that acts as a context-dependent oncogene Nat Cell Biol. PMID 16244670
- Wang J et al. (2006) A protein interaction network for pluripotency of embryonic stem cells Nature. PMID 17093407
- Lensch MW et al. (2006) Pluripotent Stem Cells and Their Niches Stem Cell Rev. PMID 17625255
- Miyabayashi T et al. (2007) Wnt/beta-catenin/CBP signaling maintains long-term murine embryonic stem cell pluripotency Proc Natl Acad Sci U S A. PMID 17372190
- Solozobova V et al. (2010) Regulation of p53 in embryonic stem cells Exp Cell Res. PMID 20542030
- Tam WL et al. (2008) T-cell factor 3 regulates embryonic stem cell pluripotency and self-renewal by the transcriptional control of multiple lineage pathways Stem Cells. PMID 18467660
- Jeltsch A (2006) Molecular enzymology of mammalian DNA methyltransferases Curr Top Microbiol Immunol. PMID 16570849
- Heng JC et al. (2010) The nuclear receptor Nr5a2 can replace Oct4 in the reprogramming of murine somatic cells to pluripotent cells Cell Stem Cell. PMID 20096661
- Larsen BD et al. (2010) Caspase 3/caspase-activated DNase promote cell differentiation by inducing DNA strand breaks Proc Natl Acad Sci U S A. PMID 20160104
- Liu Y et al. (2007) The molecular mechanism of embryonic stem cell pluripotency and self-renewal Sci China C Life Sci. PMID 17879059
- Tutter AV et al. (2009) Role for Med12 in regulation of Nanog and Nanog target genes J Biol Chem. PMID 19036726
- Kelly VR et al. (2010) LRH-1 and Nanog regulate Dax1 transcription in mouse embryonic stem cells Mol Cell Endocrinol. PMID 20937355
- Gao F et al. (2009) PARP1 poly(ADP-ribosyl)ates Sox2 to control Sox2 protein levels and FGF4 expression during embryonic stem cell differentiation J Biol Chem. PMID 19531481
- Satou A et al. (2001) A novel transrepression pathway of c-Myc Recruitment of a transcriptional corepressor complex to c-Myc by MM-1, a c-Myc-binding protein. PMID 11585818
- Wu DY et al. (2006) Functional analysis of two Sp1/Sp3 binding sites in murine Nanog gene promoter Cell Res. PMID 16541131
- Yang J et al. (2008) Genome-wide analysis reveals Sall4 to be a major regulator of pluripotency in murine-embryonic stem cells Proc Natl Acad Sci U S A. PMID 19060217
- Li JY et al. (2007) Synergistic function of DNA methyltransferases Dnmt3a and Dnmt3b in the methylation of Oct4 and Nanog Mol Cell Biol. PMID 17938196
- Lee J et al. (2005) Stimulation of Oct-4 activity by Ewing's sarcoma protein Stem Cells. PMID 15917470
- Donohoe ME et al. (2009) The pluripotency factor Oct4 interacts with Ctcf and also controls X-chromosome pairing and counting Nature. PMID 19536159
- Boiani M et al. (2005) Regulatory networks in embryo-derived pluripotent stem cells Nat Rev Mol Cell Biol. PMID 16227977
- Navarro P et al. (2008) Molecular coupling of Xist regulation and pluripotency Science. PMID 18802003
- Takahashi K et al. (2003) Role of ERas in promoting tumour-like properties in mouse embryonic stem cells Nature. PMID 12774123
- Zhang X et al. (2008) Esrrb Activates Oct4 Transcription and Sustains Self-renewal and Pluripotency in Embryonic Stem Cells J Biol Chem. PMID 18957414
- Pardo M et al. (2010) An expanded Oct4 interaction network: implications for stem cell biology, development, and disease Cell Stem Cell. PMID 20362542
- Lee J et al. (2008) Pyruvate kinase isozyme type M2 (PKM2) interacts and cooperates with Oct-4 in regulating transcription Int J Biochem Cell Biol. PMID 16462733
- Dejosez M et al. (2008) Ronin Is Essential for Embryogenesis and the Pluripotency of Mouse Embryonic Stem Cells Cell. PMID 18585351
- Han J et al. (2010) Tbx3 improves the germ-line competency of induced pluripotent stem cells Nature. PMID 20139965
- Sun C et al. (2009) Dax1 binds to Oct3/4 and inhibits its transcriptional activity in embryonic stem cells Mol Cell Biol. PMID 19528230
- Kuroda T et al. (2005) Octamer and Sox elements are required for transcriptional cis regulation of Nanog gene expression Molecular and Cellular Biology. PMID 15743839
- Moretto-Zita M et al. (2010) Phosphorylation stabilizes Nanog by promoting its interaction with Pin1 Proc Natl Acad Sci U S A. PMID 20622153
- Pasini D et al. (2010) JARID2 regulates binding of the Polycomb repressive complex 2 to target genes in ES cells Nature. PMID 20075857
- Tokuzawa Y et al. (2003) Fbx15 Is a Novel Target of Oct3/4 but Is Dispensable for Embryonic Stem Cell Self-Renewal and Mouse Development Molecular and Cellular Biology. PMID 12665572
- Tarasov KV et al. (2008) B-MYB is essential for normal cell cycle progression and chromosomal stability of embryonic stem cells PLoS One. PMID 18575582
- Silva J et al. (2008) Capturing Pluripotency Cell. PMID 18295569
- Feng B et al. (2009) Reprogramming of fibroblasts into induced pluripotent stem cells with orphan nuclear receptor Esrrb Nature Cell Biology. PMID 19136965
- Kim Y et al. (2009) Cyclin-dependent kinase 2-associating protein 1 commits murine embryonic stem cell differentiation through retinoblastoma protein regulation J Biol Chem. PMID 19564334
- Zupkovitz G et al. (2010) The cyclin-dependent kinase inhibitor p21 is a crucial target for histone deacetylase 1 as a regulator of cellular proliferation Mol Cell Biol. PMID 20028735
- Torres J et al. (2008) Nanog maintains pluripotency of mouse embryonic stem cells by inhibiting NFkappaB and cooperating with Stat3 Nat Cell Biol. PMID 18223644
- Lee JL et al. (2009) Acetylation and activation of STAT3 mediated by nuclear translocation of CD44 J Cell Biol. PMID 19506034
- Fazzio TG et al. (2008) An RNAi Screen of Chromatin Proteins Identifies Tip60-p400 as a Regulator of Embryonic Stem Cell Identity Cell. PMID 18614019
- Sampath P et al. (2008) A hierarchical network controls protein translation during murine embryonic stem cell self-renewal and differentiation Cell Stem Cell. PMID 18462695
- Li G et al. (2010) Jarid2 and PRC2, partners in regulating gene expression Genes Dev. PMID 20123894
- Ramos JW (2008) The regulation of extracellular signal-regulated kinase (ERK) in mammalian cells Int J Biochem Cell Biol. PMID 18562239
- Ito S et al. (2010) Role of Tet proteins in 5mC to 5hmC conversion, ES-cell self-renewal and inner cell mass specification Nature. PMID 20639862
- Rao (2004) Conserved and divergent paths that regulate self-renewal in mouse and human embryonic stem cells Dev Biol. PMID 15501218
- Parisi S et al. (2010) Direct targets of Klf5 transcription factor contribute to the maintenance of mouse embryonic stem cell undifferentiated state BMC Biol. PMID 20875108
- Fei T et al. (2010) Genome-wide mapping of SMAD target genes reveals the role of BMP signaling in embryonic stem cell fate determination Genome Res. PMID 19926752
- Chakrabarty K et al. (2008) Prospective of Ras signaling in stem cells Biol Chem. PMID 18627319
- Sun Y et al. (2006) Evolutionarily Conserved Transcriptional Co-Expression Guiding Embryonic Stem Cell Differentiation Crit Rev Eukaryot Gene Expr. PMID 18923680
- Chew JL et al. (2005) Reciprocal Transcriptional Regulation of Pou5f1 and Sox2 via the Oct4/Sox2 Complex in Embryonic Stem Cells Mol Cell Biol. PMID 15988017
- Chambers I et al. (2009) The transcriptional foundation of pluripotency Development. PMID 19542351
- Parisi S et al. (2008) Klf5 is involved in self-renewal of mouse embryonic stem cells J Cell Sci. PMID 18653541
- Addis RC et al. (2010) OCT3/4 regulates transcription of histone deacetylase 4 (Hdac4) in mouse embryonic stem cells J Cell Biochem. PMID 20506506
- Ogawa K et al. (2007) Activin-Nodal signaling is involved in propagation of mouse embryonic stem cells Journal of Cell Science. PMID 17182901
- Jiang J et al. (2008) A core Klf circuitry regulates self-renewal of embryonic stem cells Nat Cell Biol. PMID 18264089
- Tolkunova E et al. (2007) PIAS Proteins as Repressors of Oct4 Function J Mol Biol. PMID 17991485
- Rodda DJ et al. (2005) Transcriptional regulation of nanog by OCT4 and SOX2 J Biol Chem. PMID 15860457
- Faiola F et al. (2005) Dual Regulation of c-Myc by p300 via Acetylation-Dependent Control of Myc Protein Turnover and Coactivation of Myc-Induced Transcription Mol Cell Biol. PMID 16287840
- Wei Z et al. (2009) Klf4 interacts directly with Oct4 and Sox2 to promote reprogramming Stem Cells. PMID 19816951
- Liao B et al. (2010) Wwp2 mediates Oct4 ubiquitination and its own auto-ubiquitination in a dosage-dependent manner Cell Res. PMID 19997087
- Sekkaï D et al. (2005) Microarray analysis of LIF/Stat3 transcriptional targets in embryonic stem cells Stem Cells. PMID 16099994
- Ding L et al. (2009) A Genome-Scale RNAi Screen for Oct4 Modulators Defines a Role of the Paf1 Complex for Embryonic Stem Cell Identity Cell Stem Cell. PMID 19345177
- van den Berg DL et al. (2008) Estrogen-related receptor beta interacts with Oct4 to positively regulate Nanog gene expression Mol Cell Biol. PMID 18662995
- Sakaki-Yumoto M et al. (2006) The murine homolog of SALL4, a causative gene in Okihiro syndrome, is essential for embryonic stem cell proliferation, and cooperates with Sall1 in anorectal, heart, brain and kidney development Development. PMID 16790473
- Mazumdar J et al. (2009) Hypoxia-inducible factors in stem cells and cancer J Cell Mol Med. PMID 19900215
- Shi W et al. (2006) Regulation of the pluripotency marker Rex-1 by Nanog and Sox2 J Biol Chem. PMID 16714766
- Li L et al. (2010) Stk40 links the pluripotency factor Oct4 to the Erk/MAPK pathway and controls extraembryonic endoderm differentiation Proc Natl Acad Sci U S A. PMID 20080709
- Vallania F et al. (2009) Genome-wide discovery of functional transcription factor binding sites by comparative genomics: The case of Stat3 Proc Natl Acad Sci U S A. PMID 19282476
- Pereira L et al. (2006) Repression of Nanog gene transcription by Tcf3 limits embryonic stem cell self-renewal Mol Cell Biol. PMID 16894029
- Ema M et al. (2008) Krüppel-like factor 5 Is Essential for Blastocyst Development and the Normal Self-Renewal of Mouse ESCs Cell Stem Cell. PMID 18983969
- Epsztejn-Litman S et al. (2008) De novo DNA methylation promoted by G9a prevents reprogramming of embryonically silenced genes Nat Struct Mol Biol. PMID 18953337
- Endoh M et al. (2008) Polycomb group proteins Ring1A/B are functionally linked to the core transcriptional regulatory circuitry to maintain ES cell identity Development. PMID 18339675
- Chen X et al. (2008) Integration of External Signaling Pathways with the Core Transcriptional Network in Embryonic Stem Cells Cell. PMID 18555785
- Masui S et al. (2007) Pluripotency governed by Sox2 via regulation of Oct3/4 expression in mouse embryonic stem cells Nat Cell Biol. PMID 17515932
- Evans PM et al. (2007) Kruppel-like factor 4 is acetylated by p300 and regulates gene transcription via modulation of histone acetylation J Biol Chem. PMID 17908689
- Liang J et al. (2008) Nanog and Oct4 associate with unique transcriptional repression complexes in embryonic stem cells Nat Cell Biol. PMID 18454139
- Sapkota G et al. (2007) Balancing BMP signaling through integrated inputs into the Smad1 linker Mol Cell. PMID 17289590
- Lim LS et al. (2007) Zic3 Is Required for Maintenance of Pluripotency in Embryonic Stem Cells Mol Biol Cell. PMID 17267691
- Galan-Caridad JM et al. (2007) Zfx controls the self-renewal of embryonic and hematopoietic stem cells Cell. PMID 17448993
- Hall J et al. (2009) Oct4 and LIF/Stat3 additively induce Krüppel factors to sustain embryonic stem cell self-renewal Cell Stem Cell. PMID 19951688
- Agger K et al. (2007) UTX and JMJD3 are histone H3K27 demethylases involved in HOX gene regulation and development Nature. PMID 17713478
- Wu Q et al. (2006) Sall4 interacts with Nanog and co-occupies Nanog genomic sites in embryonic stem cells J Biol Chem. PMID 16840789
- van Lohuizen M et al. (1998) Interaction of mouse polycomb-group (Pc-G) proteins Enx1 and Enx2 with Eed: indication for separate Pc-G complexes Mol Cell Biol. PMID 9584197
- Lu J et al. (2009) Stem cell factor SALL4 represses the transcriptions of PTEN and SALL1 through an epigenetic repressor complex PLoS One. PMID 19440552
- Amleh A et al. (2009) Mouse cofactor of BRCA1 (Cobra1) is required for early embryogenesis PLoS One. PMID 19340312
- Zhang W et al. (2000) The gut-enriched Kruppel-like factor (Kruppel-like factor 4) mediates the transactivating effect of p53 on the p21WAF1/Cip1 promoter J Biol Chem. PMID 10749849
- Suzuki A et al. (2006) Nanog binds to Smad1 and blocks bone morphogenetic protein-induced differentiation of embryonic stem cells Proc Natl Acad Sci U S A. PMID 16801560
- Zhou Q et al. (2007) A gene regulatory network in mouse embryonic stem cells Proc Natl Acad Sci U S A. PMID 17940043
- Gu P et al. (2005) Orphan nuclear receptor LRH-1 is required to maintain Oct4 expression at the epiblast stage of embryonic development Mol Cell Biol. PMID 15831456
- Qi X et al. (2004) BMP4 supports self-renewal of embryonic stem cells by inhibiting mitogen-activated protein kinase pathways Proc Natl Acad Sci U S A. PMID 15075392
- Niwa H et al. (1998) Self-renewal of pluripotent embryonic stem cells is mediated via activation of STAT3 Genes Dev. PMID 9649508
- Harms KL et al. (2005) The C Terminus of p53 Family Proteins Is a Cell Fate Determinant Mol Cell Biol. PMID 15713654
- Hao J et al. (2006) WNT/beta-catenin pathway up-regulates Stat3 and converges on LIF to prevent differentiation of mouse embryonic stem cells Dev Biol. PMID 16330017
- Chen L et al. (2010) A novel signaling by vitamin A/retinol promotes self renewal of mouse embryonic stem cells by activating PI3K/Akt signaling pathway via insulin-like growth factor-1 receptor Stem Cells. PMID 19890980
- Botquin V et al. (1998) New POU dimer configuration mediates antagonistic control of an osteopontin preimplantation enhancer by Oct-4 and Sox-2 Genes Dev. PMID 9649510
- Jaenisch R et al. (2008) Stem Cells, the Molecular Circuitry of Pluripotency and Nuclear Reprogramming Cell. PMID 18295576
- Mak AB et al. (2010) A lentiviral-based functional proteomics approach identifies chromatin remodelling complexes important for the induction of pluripotency Mol Cell Proteomics. PMID 20305087
- Zhang Z et al. (2007) Post-translational modification of POU domain transcription factor Oct-4 by SUMO-1 FASEB J. PMID 17496161
- Lee J et al. (2010) Oct-4 controls cell cycle progression of embryonic stem cells Biochem J. PMID 19968627
- Zhang J et al. (2006) Sall4 modulates embryonic stem cell pluripotency and early embryonic development by the transcriptional regulation of Pou5f1 Nat Cell Biol. PMID 16980957
- Katoh M et al. (2007) WNT Signaling Pathway and Stem Cell Signaling Network Clin Cancer Res. PMID 17634527
- Zhong X et al. (2009) Critical Roles of Coactivator p300 in Mouse Embryonic Stem Cell Differentiation and Nanog Expression J Biol Chem. PMID 19150979
- Wang ZX et al. (2007) Zfp206 is a transcription factor that controls pluripotency of embryonic stem cells Stem Cells. PMID 17628018
- Niwa H et al. (2009) A parallel circuit of LIF signalling pathways maintains pluripotency of mouse ES cells Nature. PMID 19571885
- Zhang P et al. (2010) Kruppel-like factor 4 (KLF4) prevents embryonic stem (ES) cell differentiation by regulating nanog gene expression J Mol Chem. PMID 20071344
- Seki Y et al. (2010) TIF1{beta} regulates the pluripotency of embryonic stem cells in a phosphorylation-dependent manner Proc Natl Acad Sci U S A. PMID 20508149
- Yuan P et al. (2009) Eset partners with Oct4 to restrict extraembryonic trophoblast lineage potential in embryonic stem cells Genes Dev. PMID 19884257
- Savarese F et al. (2009) Satb1 and Satb2 regulate embryonic stem cell differentiation and Nanog expression Genes Dev. PMID 19933152
- Kurooka H et al. (2000) Functional interaction between the mouse notch1 intracellular region and histone acetyltransferases PCAF and GCN5 J Biol Chem. PMID 10747963
- Okumura-Nakanishi S et al. (2005) Oct-3/4 and Sox2 regulate Oct-3/4 gene in embryonic stem cells J Mol Chem. PMID 15557334
- Ponnusamy MP et al. (2009) RNA Polymerase II-Association Factor 1 (Paf1/PD2) Maintains Self-renewal by Its Interaction with Oct3/4 in Mouse Embryonic Stem Cells Stem Cells. PMID 19821493
- Wang ZX et al. (2008) The transcription factor Zfp281 controls embryonic stem cell pluripotency by direct activation and repression of target genes Stem Cells. PMID 18757296
- Jeong CH et al. (2007) Hypoxia-inducible factor-1 alpha inhibits self-renewal of mouse embryonic stem cells in Vitro via negative regulation of the leukemia inhibitory factor-STAT3 pathway J Biol Chem. PMID 17360716
- Xie X et al. (2002) Thrombopoietin acts synergistically with LIF to maintain an undifferentiated state of embryonic stem cells homozygous for a Shp-2 deletion mutation FEBS Lett. PMID 12372629
- Zhu D et al. (2009) Mbd3, a component of NuRD/Mi-2 complex, helps maintain pluripotency of mouse embryonic stem cells by repressing trophectoderm differentiation PLoS One. PMID 19888462
- Pan G et al. (2006) A negative feedback loop of transcription factors that controls stem cell pluripotency and self-renewal FASEB J. PMID 16790525
- Cole MF et al. (2008) Tcf3 is an integral component of the core regulatory circuitry of embryonic stem cells Genes Dev. PMID 18347094
- Li H et al. (2009) Ly-1 antibody reactive clone is an important nucleolar protein for control of self-renewal and differentiation in embryonic stem cells Stem Cells. PMID 19489080
- Abdelalim EM et al. (2009) BNP signaling is crucial for embryonic stem cell proliferation PLoS One. PMID 19399180
- Boyer LA et al. (2005) Core Transcriptional Regulatory Circuitry in Human Embryonic Stem Cells Cell. PMID 16153702
- Yuin-Han Loh et al. (2006) The Oct4 and Nanog transcription network regulates pluripotency in mouse embryonic stem cells Nature Genetics 38, 431 - 44. PMID 16518401
- Fuhrmann G et al. (2001) Mouse germline restriction of Oct4 expression by germ cell nuclear factor Dev Cell. PMID 11702949
- Nakatake Y et al. (2006) Klf4 cooperates with Oct3/4 and Sox2 to activate the Lefty1 core promoter in embryonic stem cells Mol Cell Biol. PMID 16954384
- Do JT et al. (2009) Regulatory circuits underlying pluripotency and reprogramming Trends Pharmacol Sci. PMID 19427042
- Kelly VR et al. (2010) Dax1 Up-Regulates Oct4 Expression in Mouse Embryonic Stem Cells via LRH-1 and SRA Mol Endocrinol. PMID 20943815
- Adams IR et al. (2004) Identification and characterisation of mRif1: a mouse telomere-associated protein highly expressed in germ cells and embryo-derived pluripotent stem cells Dev Dyn. PMID 15042697
- Foshay K et al. (2008) Regulation of Sox2 by STAT3 initiates commitment to the neural precursor cell fate Stem Cells and Development. PMID 18447642
- Saxe JP et al. (2009) Post-translational regulation of Oct4 transcriptional activity PLoS One. PMID 19221599
- Nagata S et al. (2003) Degradation of chromosomal DNA during apoptosis Cell Death Differ. PMID 12655299
- Walker E et al. (2010) Polycomb-like 2 associates with PRC2 and regulates transcriptional networks during mouse embryonic stem cell self-renewal and differentiation Cell Stem Cell. PMID 20144788
- Choi Y et al. (2006) Characterization of NOBOX DNA binding specificity and its regulation of Gdf9 and Pou5f1 promoters J Biol Chem. PMID 16997917
- Xi S et al. (2009) Lsh participates in DNA methylation and silencing of stem cell genes Stem Cells. PMID 19650037
- Niwa H et al. (2005) Interaction between Oct3/4 and Cdx2 Determines Trophectoderm Differentiation Cell. PMID 16325584
- Smith ML et al. (1994) Interaction of the p53-regulated protein Gadd45 with proliferating cell nuclear antigen Science. PMID 7973727
- Ko SY et al. (2006) Identification of Jmjd1a as a STAT3 downstream gene in mES cells Cell Struct Funct. PMID 16988490
- Mullen EM et al. (2007) Nuclear Receptors in Regulation of Mouse ES Cell Pluripotency and Differentiation PPAR Res. PMID 18274628
- Majewski M et al. (1999) Activation of Mitochondrial Raf-1 Is Involved in the Antiapoptotic Effects of Akt1 Cancer Res. PMID 10383138
- Schoorlemmer J et al. (1991) Octamer-dependent regulation of the kFGF gene in embryonal carcinoma and embryonic stem cells Mech Dev. PMID 1723621
- Yuan H et al. (1995) Developmental-specific activity of the FGF-4 enhancer requires the synergistic action of Sox2 and Oct-3/4/4 Genes Dev. PMID 7590241
- Wong LH et al. (2010) ATRX interacts with H3 3 in maintaining telomere structural integrity in pluripotent embryonic stem cells Genome Res. PMID 20110566
- Bard JD et al. (2009) Signal transducer and activator of transcription 3 is a transcriptional factor regulating the gene expression of SALL4 FASEB J. PMID 19151334
- Chen L et al. (2009) Cross-regulation of the Nanog and Cdx2 promoters Cell Res. PMID 19564890
- Benetti R et al. (2008) A mammalian microRNA cluster controls DNA methylation and telomere recombination via Rbl2-dependent regulation of DNA methyltransferases Nature Structural & Molecular Biology. PMID 18311151
- Ura H et al. (2008) STAT3 and Oct-3/4 control histone modification through induction of Eed in embryonic stem cells J Biol Chem. PMID 18201968
- Yeap LS et al. (2009) ERG-associated protein with SET domain (ESET)-Oct4 interaction regulates pluripotency and represses the trophectoderm lineage Epigenetics Chromatin. PMID 19811652
- Sun Y et al. (2006) Mechanisms Controlling Embryonic Stem Cell Self-Renewal and Differentiation Critical Reviews in Eukaryotic Gene Expression. PMID 17073552
- Paling NR et al. (2004) Regulation of embryonic stem cell self-renewal by phosphoinositide 3-kinase-dependent signaling J Biol Chem. PMID 15328362